Organism: Moraxellaceae
Source: RegPrecise 3
Regulator type: Transcription factor
Regulation mode: repressor
Genomes: Acinetobacter sp. ADP1 (4 genes); Acinetobacter baumannii AB0057 (4 genes)
Most common sites: ATTGTCGACAAT, ATTGTCAACAAT, ATTGTCTACAAT, AGTGTCAACAAT

Regulated gene orthologs, most conserved first:
- prpR (Propionate catabolism transcriptional regulator, GntR family): 2 of 2 genomes (ACIAD2759, AB57_0121)
- prpB (Methylisocitrate lyase (EC 4.1.3.30)): 2 of 2 genomes (ACIAD2758, AB57_0122)
- prpC (2-methylcitrate synthase (EC 2.3.3.5)): 2 of 2 genomes (ACIAD2756, AB57_0123)
- acnD (Aconitate hydratase, predicted 2-methylcitrate dehydratase FeS dependent (EC 4.2.1.79)): 2 of 2 genomes (ACIAD2755, AB57_0124)

Regulog: PrpR - Moraxellaceae
Biological process: Methylcitrate utilization
Effector: 2-methylcitrate
Regulator family: GntR/Others
